Organism: Homo sapiens
Cofactors: Magnesium
EC: 6.2.1.2

Reactions catalysed
Adenosine triphosphate + Butyric acid + Coenzyme A => Adenosine monophosphate + Pyrophosphate + Butyryl-CoA
Phenylacetic acid + Adenosine triphosphate + Coenzyme A => Phenylacetyl-CoA + Pyrophosphate + Adenosine monophosphate
Dodecanoic acid + Adenosine triphosphate + Coenzyme A => Lauroyl-CoA + Adenosine monophosphate + Pyrophosphate
Valproic acid + Adenosine triphosphate + Coenzyme A => Valproic acid CoA + Adenosine monophosphate + Pyrophosphate

Function
Has medium-chain fatty acid:CoA ligase activity with broad substrate specificity (in vitro). Acts on acids from C(4) to C(11) and on the corresponding 3-hydroxy- and 2,3- or 3,4-unsaturated acids (in vitro). Functions as GTP-dependent lipoate-activating enzyme that generates the substrate for lipoyltransferase (By similarity).

Enzyme or complex: Acyl-coenzyme A synthetase ACSM1, mitochondrial (ACSM1, UniProt Q08AH1)